fumosorinone
Mus musculus, Comparative Toxicogenomics Database, MeSH C000599091

Fumosorinone results in increased phosphorylation of protein modified form:
- Insr (PMID 25796170)

Fumosorinone results in increased phosphorylation of protein:
- Irs2 (PMID 25796170)

Fumosorinone results in decreased expression of protein:
- Ptpn1 (PMID 25796170)

Effects on cell and tissue processes:
- fumosorinone results in increased activation of protein kinase B activity, in Liver (PMID 25796170)
- fumosorinone results in increased glucose homeostasis, in Liver (PMID 25796170)
